CD276
Organism: Homo sapiens
Protein name: CD276 antigen

Ligands in cell-cell communication lists:
1. BTLA (B- and T-lymphocyte attenuator): listed by Cellinker (via LIANA), NicheNet v2
2. IL20RA (Interleukin-20 receptor subunit alpha): listed by Cellinker (via LIANA)
3. NCR3 (Natural cytotoxicity triggering receptor 3): listed by Cellinker (via LIANA)